ADARB1: innate immunity interactions
Curated in InnateDB. Organism: Homo sapiens.

ADARB1 physically associates with ADARB1 (physical association; ADARB1 as self, ADARB1 as self). affinity chromatography technology, epithelial cell, ovary, PMID 17428802
BMI1 interacts with ADARB1 (physical association). coimmunoprecipitation, epithelial cell, prostate gland, PMID 24457600; affinity chromatography technology, PMID 24457600